Organism: Homo sapiens
Source: UniProt family, family

Members (3):
1. AMIGO1, AMIGO2, AMIGO3

Category: Immunoglobulin superfamily, AMIGO